# Q3U4C5
Organism: Mus musculus

Ligands in cell-cell communication lists:
- Entpd1 (Ectonucleoside triphosphate diphosphohydrolase 1): listed by OmniPath ligrecextra